dynA-ypbS-ypzF operon
Bacillus subtilis 168, SubtiWiki

Genes in order:
1. dynA (BSU_22030): dynamin-like protein
2. ypbS (BSU_22020): unknown
3. ypzF (BSU_22019): unknown

Sigma factor: sigA
